Lipid (fatty acid) metabolic pathway diagram from KEGG Pathway analysis
Functional genomics resources for the North Atlantic copepod, Calanus finmarchicus: EST database and physiological microarray. Petra H. Lenz, et al. Comp Biochem Physiol Part D Genomics Proteomics. ;7(2):110-123. PMC3586334, F5

Lipid (fatty acid) metabolic pathway diagram from KEGG Pathway analysis. Color coded enzymes indicate target genes represented on the microarray. Specific targets and their respective annotation, enzyme code and color-coding are given in .
